PPARgamma-NCOA2 activated nuclear receptor complex
Organism: Homo sapiens
Complex Portal accession: CPX-702
Also called: NR1C3-NCOA2 complex; PPARG-SRC2 complex
Assembly: Heterodimer

Member of the nuclear receptor family of ligand-regulated transcription factor complexes controlling the expression of numerous genes with a role in cellular differentiation, proliferation and apoptosis. PPARgamma binds to fatty acids and their metabolites and serves as a key regulator of adipocyte differentation and glucose homeostasis. The effects of ligands on PPARgamma, RXR, and other nuclear receptors are mediated through the ligand-binding domain (LBD). Upon ligand binding, the LBD undergoes a conformational change that results in the release of corepressors, the recruitment of coactivators, such as NCOA2, and the activation of transcription.

Properties: Coactivator NCOA2 contains an LXXLL motif (where X is any amino acid) which forms strong ligand-dependent interactions with certain nuclear receptors.

Gene Ontology: positive regulation of adipose tissue development (GO:1904179); transcription factor activity, sequence-specific DNA binding (GO:0003700); fatty acid binding (GO:0005504); peroxisome proliferator activated receptor signaling pathway (GO:0035357); mRNA transcription from RNA polymerase II promoter (GO:0042789); positive regulation of transcription from RNA polymerase II promoter (GO:0045944); RNA polymerase II transcription factor complex (GO:0090575); regulation of cellular response to insulin stimulus (GO:1900076)

Components:
PPARG (Peroxisome proliferator-activated receptor gamma, UniProt P37231), 1 copy
NCOA2 (Nuclear receptor coactivator 2, UniProt Q15596), 1 copy

Ligands: Fatty acid (CHEBI:35366)
PDB structures: 1wm0
Evidence: biological system reconstruction evidence by experimental evidence from mixed species used in manual assertion (ECO:0005543)
References: PMID 15258145